Possible Homo sapiens genes, matched automatically to the figure's text: MIR145, SMAD2, SMAD3, EPHB2, MAPK1, MAPK3, AMD1, AMD1P2

Caption: Downregulation of miR143/145 gene cluster expression promotes phenotypic switching of VSMCs and leads to the aortic media degeneration via the TGFβ1 signaling pathway.
Paper: Downregulation of miR143/145 gene cluster expression promotes the aortic media degeneration process via the TGF-β1 signaling pathway. Min Zhang, et al. Am J Transl Res. 2019;11(1):370-378. PMC6357338, F6
Pathway figure: Downregulation of miR143/145 gene cluster expression promotes phenotypic switching of VSMCs and leads to the aortic media degeneration via the TGFB1 signaling pathway
